Reaction: hexadecanoyl-CoA (MNXM1106160) + 2 FERROCYTOCHROME-B5 (MNXM726613) + O2 (MNXM735438) = (14Z)-hexadecenoyl-CoA (MNXM146460) + 2 FERRICYTOCHROME-B5 (MNXM726595) + 2 H2O (WATER)
Not balanced or not checked.
Compounds:
- hexadecanoyl-CoA (MNXM1106160; chebi:57379), C37H62N7O17P3S, charge -4, SMILES CCCCCCCCCCCCCCCC(=O)SCCNC(=O)CCNC(=O)[C@H](O)C(C)(C)COP(=O)([O-])OP(=O)([O-])OC[C@H]1O[C@@H](N2C=NC3=C2N=CN=C3N)[C@H](O)[C@@H]1OP(=O)([O-])[O-]
- FERROCYTOCHROME-B5 (MNXM726613; seedM:cpd27031), C34H30FeN4O4*, charge -2, SMILES [*][Fe-2]123N4C5=CC6=C(C=C)C(C)=C(C=C7C(C)=C(CCC(=O)[O-])C(=[N+]71)[CH+]C1=C(CCC(=O)[O-])C(C)=C(C=C4C(C=C)=C5C)N12)N63
- O2 (MNXM735438; chebi:15379), O2, charge 0, SMILES O=O
- (14Z)-hexadecenoyl-CoA (MNXM146460; chebi:85926), C37H60N7O17P3S, charge -4, SMILES C/C=C\CCCCCCCCCCCCC(=O)SCCNC(=O)CCNC(=O)[C@H](O)C(C)(C)COP(=O)([O-])OP(=O)([O-])OC[C@H]1O[C@@H](N2C=NC3=C2N=CN=C3N)[C@H](O)[C@@H]1OP(=O)([O-])[O-]
- FERRICYTOCHROME-B5 (MNXM726595; seedM:cpd27029), C34H30FeN4O4*, charge -1, SMILES [*][Fe-]123N4C5=CC6=C(C=C)C(C)=C(C=C7C(C)=C(CCC(=O)[O-])C(=[N+]71)[CH+]C1=C(CCC(=O)[O-])C(C)=C(C=C4C(C=C)=C5C)N12)N63
- H2O (WATER; mnx:WATER), H2O, charge 0, SMILES [H]O[H]

The same reaction in each source database:
- ModelSEED: O2 + 2 H+ + Palmitoyl-CoA + 2 FERROCYTOCHROME-B5 = 2 H2O + 2 FERRICYTOCHROME-B5 + (14Z)-hexadec-14-enoyl-CoA

Names: palmitoyl-CoA 14-(E/Z)-desaturase
EC numbers: 1.14.19.32 (palmitoyl-CoA 14-(E/Z)-desaturase)
Source identifiers: ModelSEED rxn45230
MetaNetX MNXR186179
